Text mining of the figure suggests these Homo sapiens genes: EBF1, CXCR4, SLC6A6, MALAT1, MSC, CTNNB1, STAT3

Caption: Schematic diagram of changes in bone remodeling in the bone marrow microenvironment and PMOP. (A) In a healthy/young state, MSCs maintain antioxidant capacity and microenvironment homeostasis through pathways such as CXCR4, EBF1, and SLC6A6, thereby supporting normal hematopoiesis and balanced differentiation of HSCs. In the postmenopausal/aged PMOP state, MSCs exhibit elevated ROS, DNA damage, and cellular senescence, along with downregulation of CXCR4, EBF1, and SLC6A6 expression, impaired BMP signaling, and disrupted oxidative phosphorylation. These changes lead to decreased regenerative capacity of HSCs and a shift toward a myeloid aging phenotype characterized by altered myeloid lineage differentiation. (B) Abnormalities in the bone marrow microenvironment further affect bone remodeling. In healthy bone, osteoblasts, osteoclasts, and osteocytes maintain the balance of bone formation and bone resorption through networks involving RANKL/OPG, mechanical signals, and CircRNA/miRNA. In PMOP, osteoblast-related markers (such as ALP, OCN) are downregulated, RANKL/OPG imbalance occurs, and inflammatory factors are upregulated, accompanied by increased apoptosis of bone cells and disruption of the LCN structure, ultimately leading to imbalanced bone remodeling and bone loss
Paper: Immune reprogramming in the bone marrow microenvironment: a new perspective on the bone immune microenvironment of postmenopausal osteoporosis. Dingpeng Li, et al. Front Immunol. 2026 Feb 27;17(NA). PMC12982044, F2
Pathway figure: Changes in bone remodeling in the bone marrow microenvironment and PMOP
